# proP

Organism: Escherichia coli K-12 MG1655
Source: RegulonDB 14.5
Location: 4330502-4332004, forward strand
Promoter sequences: the transcription start is the capital letter

Genes in order:
1. proP (b4111): osmolyte:H+ symporter ProP

Transcription units:
- proP, from promoter proPp2 (sigma38), start -95 from proP, sequence actggtttgattgtacattccttaaccggagggtgtaagcaaacccgctacgcttgttacAgagattgcatcctgcaattc; activated by CRP-cyclic-AMP, Fis. Unrated evidence, PMID 7545153, 31540875.
- proP, from promoter proPp1 (sigma70), start -182 from proP, sequence tcctaaacgaaatccatgtgtgaagttgatcacaaatttaaacactggtagggtaaaaagGtcattaactgcccaattcag; repressed by CRP-cyclic-AMP. Unrated evidence, PMID 7545153, 31540875.
